MNXR158171: (3R)-3-Hydroxypalmitoyl-[acyl-carrier-protein] hydro-lyase

Reaction: R-3-hydroxypalmitoyl-acyl-carrierprotein- = Cis-hexadec-9-enoyl-[acyl-carrier protein] (n-C16:1) + H2O
Not balanced or not checked.
Compounds:
- R-3-hydroxypalmitoyl-acyl-carrierprotein- (MNXM1091823; biggM:3hpaACP)
- Cis-hexadec-9-enoyl-[acyl-carrier protein] (n-C16:1) (MNXM89949; biggM:hdeACP), C27H49N2O8PS*, charge -1, SMILES [*]OP(=O)([O-])OCC(C)(C)C(O)C(=O)NCCC(=O)NCCSC(=O)CCCCCCCC=CCCCCCC
- H2O (WATER; mnx:WATER), H2O, charge 0, SMILES [H]O[H]

The same reaction in each source database:
- BiGG HHDHL7m ((3R)-3-Hydroxypalmitoyl-[acyl-carrier-protein] hydro-lyase): H2O H2O + Cis-hexadec-9-enoyl-[acyl-carrier protein] (n-C16:1) = R-3-hydroxypalmitoyl-acyl-carrierprotein-
